iEcE24377_1341: genome-scale metabolic model of Escherichia coli O139:H28 str. E24377A
A model in the BiGG Models knowledgebase.

The model has 2763 reactions, 1972 metabolites and 1340 genes. Metabolites by compartment: cytosol 1111, periplasm 476, extracellular space 385.

Subsystems (reactions, genes):
- Extracellular exchange: 384, 0
- Transport, Inner Membrane: 321, 235
- Transport, Outer Membrane Porin: 271, 7
- Glycerophospholipid Metabolism: 246, 24
- Cofactor and Prosthetic Group Biosynthesis: 228, 180
- Alternate Carbon Metabolism: 196, 176
- Nucleotide Salvage Pathway: 140, 77
- Cell Envelope Biosynthesis: 134, 53
- Inorganic Ion Transport and Metabolism: 116, 75
- Lipopolysaccharide Biosynthesis / Recycling: 56, 43
- Membrane Lipid Metabolism: 52, 14
- Oxidative Phosphorylation: 51, 90
- Transport, Outer Membrane: 47, 25
- Arginine and Proline Metabolism: 41, 41
- Murein Recycling: 38, 29
- Unassigned: 27, 34
- Purine and Pyrimidine Biosynthesis: 26, 22
- Tyrosine, Tryptophan, and Phenylalanine Metabolism: 23, 24
- tRNA Charging: 22, 23
- Glycolysis/Gluconeogenesis: 22, 32
- Transport Outer Membrane Porin: 21, 6
- Threonine and Lysine Metabolism: 19, 20
- Valine, Leucine, and Isoleucine Metabolism: 16, 15
- Murein Biosynthesis: 15, 10
- Transport: 15, 14
- Reactions with no subsystem: 15, 15
- Cysteine Metabolism: 14, 25
- Citric Acid Cycle: 14, 21
- Methionine Metabolism: 14, 13
- Glycine and Serine Metabolism: 14, 14
- Nitrogen Metabolism: 13, 16
- Pentose Phosphate Pathway: 12, 13
- Aromatic Acid Breakdown: 12, 12
- Pyruvate Metabolism: 11, 29
- Alanine and Aspartate Metabolism: 10, 13
- Histidine Metabolism: 10, 9
- Transport; Inner Membrane: 10, 1
- Methylglyoxal Metabolism: 9, 8
- Folate Metabolism: 9, 10
- Transport Inner Membrane: 8, 6
- Anaplerotic Reactions: 8, 10
- Lipopolysaccharide Biosynthesis,  Recycling: 8, 4
- Intracellular demand: 7, 0
- Glutamate Metabolism: 6, 10
- Biomass and maintenance functions: 4, 2
- Glyoxylate Metabolism: 4, 4
- Exchange: 4, 4
- Alternate Carbon source: 4, 6
- Lysine Metabolism: 3, 3
- 1 2 Propanediol Catabolism: 2, 2
- penicillin breakdown: 2, 4
- Lipopolysaccharide Biosynthesis Recycling: 2, 6
- Transport Outer Membrane: 1, 5
- Histidine metabolism: 1, 0
- Translation: 1, 1
- Phenylalanine Metabolism: 1, 5
- Tryptophan metabolism: 1, 1
- Glycerolipid Metabolism: 1, 3
- purine metabolism: 1, 1

Biomass reaction E. coli biomass objective function (iJO1366) - WT - with 53.95 GAM estimate: 0.000223 10-Formyltetrahydrofolate [cytosol] + 0.000223 2-Demethylmenaquinol 8 [cytosol] + 2.5e-05 [2Fe-2S] iron-sulfur cluster [cytosol] + 0.000248 [4Fe-4S] iron-sulfur cluster [cytosol] + 0.000223 5-Methyltetrahydrofolate [cytosol] + 0.000279 Acetyl-CoA [cytosol] + 0.000223 Adenosylcobalamin [cytosol] + 0.499149 L-Alanine [cytosol] + 0.000223 S-Adenosyl-L-methionine [cytosol] + 0.28742 L-Arginine [cytosol] + 0.234232 L-Asparagine [cytosol] + 0.234232 L-Aspartate [cytosol] + 54.12 ATP [cytosol] + 0.000116 Bis-molybdopterin guanine dinucleotide [cytosol] + 2e-06 Biotin [cytosol] + 0.004952 Calcium [cytosol] + 0.000223 Chorismate [cytosol] + 0.004952 Chloride [cytosol] + 0.002944 Cardiolipin (tetrahexadecanoyl, n-C16:0) [periplasm] + 0.00229 Cardiolipin (tetrahexadec-9-enoyl, n-C16:1) [periplasm] + 0.00118 Cardiolipin (tetraoctadec-11-enoyl, n-C18:1) [periplasm] + 0.000168 Coenzyme A [cytosol] + 2.4e-05 Co2+ [cytosol] + 0.008151 Core oligosaccharide lipid A [extracellular space] + 0.129799 CTP [cytosol] + 0.000674 Copper [cytosol] + 0.088988 L-Cysteine [cytosol] + 0.024805 DATP [cytosol] + 0.025612 DCTP [cytosol] + 0.025612 DGTP [cytosol] + 0.024805 DTTP [cytosol] + 0.000223 Enterochelin [cytosol] + 0.000223 Flavin adenine dinucleotide oxidized [cytosol] + 0.006388 Fe2+ [cytosol] + 0.007428 Iron (Fe3+) [cytosol] + 0.255712 L-Glutamine [cytosol] + 0.255712 L-Glutamate [cytosol] + 0.595297 Glycine [cytosol] + 0.154187 Glycogen [cytosol] + 0.000223 Reduced glutathione [cytosol] + 0.209121 GTP [cytosol] + 48.7529 H2O [cytosol] + 0.000223 Heme O [cytosol] + 0.092056 L-Histidine [cytosol] + 0.282306 L-Isoleucine [cytosol] + 0.18569 Potassium [cytosol] + 0.437778 L-Leucine [cytosol] + 3e-06 Lipoate (protein bound) [cytosol] + 0.333448 L-Lysine [cytosol] + 3.1e-05 Malonyl CoA [cytosol] + 0.149336 L-Methionine [cytosol] + 0.008253 Magnesium [cytosol] + 0.000223 5,10-Methylenetetrahydrofolate [cytosol] + 0.000658 Manganese [cytosol] + 7e-06 Molybdate [cytosol] + 7e-06 Molybdopterin cytosine dinucleotide [cytosol] + 7e-06 Molybdopterin guanine dinucleotide [cytosol] + 0.000223 Menaquinol 8 [cytosol] + 0.001345 Two linked disacharide tripeptide murein units (uncrosslinked, middle of chain) [periplasm] + 0.000605 Two disacharide linked murein units, tripeptide crosslinked tetrapeptide (A2pm->D-ala) (middle of chain) [periplasm] + 0.005381 Two linked disacharide tetrapeptide murein units (uncrosslinked, middle of chain) [periplasm] + 0.005448 Two disacharide linked murein units, tetrapeptide corsslinked tetrapeptide (A2pm->D-ala) (middle of chain) [periplasm] + 0.000673 Three disacharide linked murein units (tetrapeptide crosslinked tetrapeptide (A2pm->D-ala) & tetrapeptide corsslinked tetrapeptide (A2pm->D-ala)) (middle of chain) [periplasm] + 0.001787 Nicotinamide adenine dinucleotide [cytosol] + 4.5e-05 Nicotinamide adenine dinucleotide - reduced [cytosol] + 0.000112 Nicotinamide adenine dinucleotide phosphate [cytosol] + 0.000335 Nicotinamide adenine dinucleotide phosphate - reduced [cytosol] + 0.012379 Ammonium [cytosol] + 0.000307 Nickel [cytosol] + 0.012366 Phosphatidylethanolamine (dihexadecanoyl, n-C16:0) [cytosol] + 0.031798 Phosphatidylethanolamine (dihexadecanoyl, n-C16:0) [periplasm] + 0.009618 Phosphatidylethanolamine (dihexadec-9enoyl, n-C16:1) [cytosol] + 0.024732 Phosphatidylethanolamine (dihexadec-9enoyl, n-C16:1) [periplasm] + 0.004957 Phosphatidylethanolamine (dioctadec-11-enoyl, n-C18:1) [cytosol] + 0.012747 Phosphatidylethanolamine (dioctadec-11-enoyl, n-C18:1) [periplasm] + 0.005707 Phosphatidylglycerol (dihexadecanoyl, n-C16:0) [cytosol] + 0.004892 Phosphatidylglycerol (dihexadecanoyl, n-C16:0) [periplasm] + 0.004439 Phosphatidylglycerol (dihexadec-9-enoyl, n-C16:1) [cytosol] + 0.003805 Phosphatidylglycerol (dihexadec-9-enoyl, n-C16:1) [periplasm] + 0.002288 Phosphatidylglycerol (dioctadec-11-enoyl, n-C18:1) [cytosol] + 0.001961 Phosphatidylglycerol (dioctadec-11-enoyl, n-C18:1) [periplasm] + 0.180021 L-Phenylalanine [cytosol] + 0.000223 Protoheme [cytosol] + 0.214798 L-Proline [cytosol] + 0.03327 Putrescine [cytosol] + 0.000223 Pyridoxal 5'-phosphate [cytosol] + 0.000223 Ubiquinol-8 [cytosol] + 0.000223 Riboflavin [cytosol] + 0.209684 L-Serine [cytosol] + 0.000223 Siroheme [cytosol] + 0.004126 Sulfate [cytosol] + 0.006744 Spermidine [cytosol] + 9.8e-05 Succinyl-CoA [cytosol] + 0.000223 5,6,7,8-Tetrahydrofolate [cytosol] + 0.000223 Thiamine diphosphate [cytosol] + 0.246506 L-Threonine [cytosol] + 0.055234 L-Tryptophan [cytosol] + 0.133993 L-Tyrosine [cytosol] + 5.5e-05 Undecaprenyl diphosphate [cytosol] + 0.140101 UTP [cytosol] + 0.411184 L-Valine [cytosol] + 0.000324 Zinc [cytosol] => 53.95 ADP [cytosol] + 53.95 H+ [cytosol] + 53.9459 Phosphate [cytosol] + 0.749831 Diphosphate [cytosol]

Biomass reaction E. coli biomass objective function (iJO1366) - core - with 53.95 GAM estimate: 0.000223 10-Formyltetrahydrofolate [cytosol] + 2.6e-05 [2Fe-2S] iron-sulfur cluster [cytosol] + 0.000223 2-Octaprenyl-6-hydroxyphenol [cytosol] + 0.00026 [4Fe-4S] iron-sulfur cluster [cytosol] + 0.513689 L-Alanine [cytosol] + 0.000223 S-Adenosyl-L-methionine [cytosol] + 0.295792 L-Arginine [cytosol] + 0.241055 L-Asparagine [cytosol] + 0.241055 L-Aspartate [cytosol] + 54.1248 ATP [cytosol] + 0.000122 Bis-molybdopterin guanine dinucleotide [cytosol] + 2e-06 Biotin [cytosol] + 0.005205 Calcium [cytosol] + 0.005205 Chloride [cytosol] + 0.000576 Coenzyme A [cytosol] + 2.5e-05 Co2+ [cytosol] + 0.133508 CTP [cytosol] + 0.000709 Copper [cytosol] + 0.09158 L-Cysteine [cytosol] + 0.026166 DATP [cytosol] + 0.027017 DCTP [cytosol] + 0.027017 DGTP [cytosol] + 0.026166 DTTP [cytosol] + 0.000223 Flavin adenine dinucleotide oxidized [cytosol] + 0.006715 Fe2+ [cytosol] + 0.007808 Iron (Fe3+) [cytosol] + 0.26316 L-Glutamine [cytosol] + 0.26316 L-Glutamate [cytosol] + 0.612638 Glycine [cytosol] + 0.215096 GTP [cytosol] + 48.6015 H2O [cytosol] + 0.094738 L-Histidine [cytosol] + 0.290529 L-Isoleucine [cytosol] + 0.195193 Potassium [cytosol] + 0.019456 KDO(2)-lipid IV(A) [extracellular space] + 0.450531 L-Leucine [cytosol] + 0.343161 L-Lysine [cytosol] + 0.153686 L-Methionine [cytosol] + 0.008675 Magnesium [cytosol] + 0.000223 5,10-Methylenetetrahydrofolate [cytosol] + 0.000691 Manganese [cytosol] + 7e-06 Molybdate [cytosol] + 0.013894 Two disacharide linked murein units, pentapeptide crosslinked tetrapeptide (A2pm->D-ala) (middle of chain) [periplasm] + 0.001831 Nicotinamide adenine dinucleotide [cytosol] + 0.000447 Nicotinamide adenine dinucleotide phosphate [cytosol] + 0.013013 Ammonium [cytosol] + 0.000323 Nickel [cytosol] + 0.017868 Phosphatidylethanolamine (dihexadecanoyl, n-C16:0) [cytosol] + 0.045946 Phosphatidylethanolamine (dihexadecanoyl, n-C16:0) [periplasm] + 0.054154 Phosphatidylethanolamine (dihexadec-9enoyl, n-C16:1) [cytosol] + 0.02106 Phosphatidylethanolamine (dihexadec-9enoyl, n-C16:1) [periplasm] + 0.185265 L-Phenylalanine [cytosol] + 0.000223 Protoheme [cytosol] + 0.221055 L-Proline [cytosol] + 0.000223 Pyridoxal 5'-phosphate [cytosol] + 0.000223 Riboflavin [cytosol] + 0.215792 L-Serine [cytosol] + 0.000223 Siroheme [cytosol] + 0.004338 Sulfate [cytosol] + 0.000223 5,6,7,8-Tetrahydrofolate [cytosol] + 0.000223 Thiamine diphosphate [cytosol] + 0.253687 L-Threonine [cytosol] + 0.056843 L-Tryptophan [cytosol] + 0.137896 L-Tyrosine [cytosol] + 5.5e-05 Undecaprenyl diphosphate [cytosol] + 0.144104 UTP [cytosol] + 0.423162 L-Valine [cytosol] + 0.000341 Zinc [cytosol] => 53.95 ADP [cytosol] + 53.95 H+ [cytosol] + 53.9457 Phosphate [cytosol] + 0.773903 Diphosphate [cytosol]